MNXR103085: PPAP 18 1 20 4

Reaction: Dag hs 18 1 20 4 + phosphate = Pa hs 18 1 20 4 + H2O
Not balanced or not checked.
Compounds:
- Dag hs 18 1 20 4 (MNXM146138; biggM:dag_hs_18_1_20_4)
- phosphate (MNXM9; chebi:43474), HO4P, charge -2, SMILES [H]OP(=O)([O-])[O-]
- Pa hs 18 1 20 4 (MNXM147255; biggM:pa_hs_18_1_20_4)
- H2O (WATER; mnx:WATER), H2O, charge 0, SMILES [H]O[H]

The same reaction in each source database:
- BiGG PPAP_18_1_20_4 (PPAP 18 1 20 4): Phosphate + Dag hs 18 1 20 4[c] = H2O H2O + Pa hs 18 1 20 4[c]
